rossicaside B
Mus musculus, Comparative Toxicogenomics Database, MeSH C547390

Interactions in context:
- rossicaside B inhibits the reaction [Carbon Tetrachloride results in decreased activity of CYP2E1 protein] (PMID 19793341)
- rossicaside B promotes the reaction [Carbon Tetrachloride results in increased expression of HMOX1 protein] (PMID 19793341)
- rossicaside B inhibits the reaction [Carbon Tetrachloride results in increased expression of NOS2 protein] (PMID 19793341)
- rossicaside B inhibits the reaction [Carbon Tetrachloride results in increased expression of PTGS2 protein] (PMID 19793341)
- rossicaside B inhibits the reaction [Carbon Tetrachloride results in increased expression of and results in increased secretion of TNF protein] (PMID 19793341)
